EC 1.1.1.162, erythrulose reductase (SABIO-RK enzyme)
Other names: D-threitol:NADP+ oxidoreductase; D-erythrulose reductase; erythritol:NADP+ oxidoreductase
Class: Oxidoreductases > Acting on the CH-OH group of donors > With NAD(+) or NADP(+) as acceptor

Reactions measured:
- NADP+ + Erythritol <-> H+ + NADPH + D-Erythrulose
- H+ + NADPH + D-Erythrulose <-> NADP+ + D-Threitol
- NADH + H+ + D-Erythrulose <-> NAD+ + D-Threitol